Type: synthetic organic

Targets:
- GABAA receptor ρ1 subunit [GABRR1] (agonist, full agonist, selective; human)
- GABAA receptor ρ2 subunit [GABRR2] (agonist, full agonist, selective; human)
- GABAA receptor ρ3 subunit [GABRR3] (agonist, full agonist, selective; human)

Ligand: (±)-cis-2-CAMP